MNXR111870: R08318

Reaction: 2-Hydroxycarbamazepine = 5H-dibenzo[b,f]azepin-2-ol
Not balanced or not checked.
Compounds:
- 2-Hydroxycarbamazepine (MNXM5471; chebi:80596), C15H12N2O2, charge 0, SMILES NC(=O)N1C2=C(C=CC=C2)C=CC2=C1C=CC(O)=C2
- 5H-dibenzo[b,f]azepin-2-ol (MNXM6728; chebi:80599), C14H11NO, charge 0, SMILES OC1=CC2=C(C=C1)NC1=C(C=CC=C1)C=C2
EC numbers: 1.14.14.-; 1.14.14.1 (unspecific monooxygenase)

The same reaction in each source database:
- KEGG R08318: 2-Hydroxycarbamazepine <=> 2-Hydroxyiminostilbene
- ModelSEED rxn11846 (R08318): 2-Hydroxycarbamazepine = 2-Hydroxyiminostilbene
